CSA1 (SGD:S000006378)
GO-CAM causal activity model. Organism: Saccharomyces cerevisiae S288C.

Annotated activities:
- CSA1 has no recorded molecular function [GO_REF:0000015]
- CSA1 acts causally upstream of or within protein localization to nuclear inner membrane (part of lipid droplet formation; primary input LRO1) [PMID 42895506]
Other statements:
- CSA1 (active in mitotic spindle pole body (existence starts and ends during mitotic nuclear division)) [PMID 42895506]
- CSA1 (active in nuclear inner membrane (existence starts and ends during meiotic interphase)) [PMID 42895506]
- CSA1 (active in nuclear inner membrane (existence starts and ends during mitotic G1 phase)) [PMID 42895506]
- CSA1 (located in mitotic spindle pole body) [PMID 15282802]
- CSA1 (located in nuclear envelope) [PMID 15282802]
- CSA1 (located in nuclear periphery) [PMID 22842922]